# POMT2
Organism: Homo sapiens

Complexes listed under this subunit:
1. POMT: POMT2, POMT1 [ComplexPortal, KEGG-MEDICUS, SIGNOR; PMID 16698797, 14755292]
2. Protein O-mannosyltransferase(Pmt3p/Pmt5p): SDF2, POMT2 [Compleat; PMID 12551906]